SQE2, squalene epoxidase 2 (Arabidopsis thaliana)

Lipid-related gene in the LIPID MAPS Proteome Database (LMP011307). Gene ID 816814. UniProt O81000.

Synonyms: squalene epoxidase 2; T20K9.4; T20K9_4
Alternate names: squalene epoxidase 2
EC Number: 1.14.13.132
Catalytic Activity: Squalene + NADPH + O(2) = (3S)-2,3-epoxy-2,3- dihydrosqualene + NADP(+) + H(2)O. {ECO:0000269 PubMed:17426032}.
Cofactor: Name=FAD; Xref=ChEBI:CHEBI:57692; Evidence={ECO:0000250};
Function: Catalyzes the first oxygenation step in sterol biosynthesis and is suggested to be one of the rate-limiting enzymes in this pathway. Produces primarily oxidosqualene. {ECO:0000269 PubMed:17426032}.
Pathway: Terpene metabolism; lanosterol biosynthesis; lanosterol from farnesyl diphosphate: step 2/3.
Similarity: Belongs to the squalene monooxygenase family. {ECO:0000305}.
Subcellular Location: Mitochondrion membrane {ECO:0000305}; Multi- pass membrane protein {ECO:0000305}.
Tissue Specificity: Expressed mainly in inflorescences. Detected in seedlings, leaves, stems, and siliques. {ECO:0000269 PubMed:17426032}.
KEGG pathways: Sesquiterpenoid and triterpenoid biosynthesis; Steroid biosynthesis
Reactome pathways: Activation of gene expression by SREBF (SREBP); Cholesterol biosynthesis
GO function: flavin adenine dinucleotide binding (IEA); squalene monooxygenase activity (IEA)
GO component: integral component of membrane (IEA); mitochondrion (IEA)
Domains: Aromatic-ring hydroxylase-like; FAD binding domain; Squalene_epoxidase